Cephalothin
Mus musculus, Comparative Toxicogenomics Database, MeSH D002512

Interactions in context:
- [Cephalothin co-treated with Neomycin] results in increased expression of ABCB11 mRNA (PMID 24657338)
- [Cephalothin co-treated with Neomycin] results in increased expression of ABCC2 mRNA (PMID 24657338)
- [Cephalothin co-treated with Neomycin] results in increased expression of ABCC3 mRNA (PMID 24657338)
- [Cephalothin co-treated with Neomycin] results in decreased expression of CYP8B1 mRNA (PMID 24657338)
- [Cephalothin co-treated with Neomycin] results in increased expression of FGF15 mRNA (PMID 24657338)
- [Cephalothin co-treated with Neomycin] results in increased expression of NPC1L1 mRNA (PMID 24657338)
- [Cephalothin co-treated with Neomycin] results in increased expression of NR5A2 mRNA (PMID 24657338)
- [Cephalothin co-treated with Neomycin] results in increased expression of SLC10A1 mRNA (PMID 24657338)
- [Cephalothin co-treated with Neomycin] results in decreased expression of SLC51B mRNA (PMID 24657338)
- [Cephalothin co-treated with Neomycin] results in increased expression of SLCO1B2 mRNA (PMID 24657338)
- [Cephalothin co-treated with Neomycin] results in increased expression of VDR mRNA (PMID 24657338)
